# CK2

Organism: Zea mays
Source: iPTMnet
Note: the organism is that of the substrates

Substrates (phosphorylation sites) (1):
- LOC542007 (SSRP1 protein): S634 (UniProt); S638 (UniProt); PMID 12571244
